EC 3.3.2.10: soluble epoxide hydrolase (BRENDA) (part 20 of 26)

Localisation (continued):
- cytosol (recombinant wild-type enzyme, some recombinant modified enzymes); Mus musculus [Mullen 1999]
- cytosol (sEH is distributed mainly in the cytosol); Rattus norvegicus [Rawal 2009]
- cytosol (sEH shows both, peroxisomal and cytosolic localizations in vivo); Homo sapiens [Luo 2008]
- endoplasmic reticulum (rough and smooth); Mus musculus, Homo sapiens, Rattus norvegicus, Oryctolagus cuniculus, Macaca mulatta [Wixtrom 1985]
- extracellular; Homo sapiens [Meirer 2016]
- glyoxysome; Ricinus communis [Newman 2005]
- Golgi apparatus; Mus musculus, Homo sapiens, Rattus norvegicus, Oryctolagus cuniculus, Macaca mulatta [Wixtrom 1985]
- membrane; Mus musculus, Homo sapiens, Rattus norvegicus, Oryctolagus cuniculus, Macaca mulatta [Wixtrom 1985]
- microsome; Homo sapiens, Rattus norvegicus [Schladt 1988b, Summerer 2002, Rawal 2009, Harris 2013]
- mitochondrion; Gallus gallus, Rattus norvegicus, Homo sapiens [Labitzke 2007, Rawal 2009, Harris 2013]
- nuclear membrane; Mus musculus, Homo sapiens, Rattus norvegicus, Oryctolagus cuniculus, Macaca mulatta [Wixtrom 1985]
- nucleus; Rattus norvegicus [Rawal 2009]
- peroxisome; Mus musculus, Homo sapiens [Chang 1991, Enayetallah 2006b, Qiu 2011, Harris 2013]
- peroxisome (a recombinant modified enzyme in HeLa cells, recombinant wild-type enzyme and recombinant modified enzyme in plant BY-2 cells); Mus musculus [Mullen 1999]
- peroxisome (a recombinant modified enzyme in V79 cells); Rattus norvegicus [Mullen 1999]
- peroxisome (in some cell types sEH shows a dual localisation, both cytosolic and peroxisomal); Homo sapiens, Mus musculus [Decker 2009]
- peroxisome (in the light mitochondrial fraction); Mus musculus [Newman 2005]
- peroxisome (sEH shows both, peroxisomal and cytosolic localizations in vivo, peroxisomal import occurs when expression levels are high or when the Ser-Lys-Met motif (amino acids 553-555) is accessible); Homo sapiens [Luo 2008]
- peroxisome (the enzyme contains an impaired peroxisomal targeting sequence leading to dual localization); Rattus norvegicus [Newman 2005]
- plasma membrane; Mus musculus, Homo sapiens, Rattus norvegicus, Oryctolagus cuniculus, Macaca mulatta [Wixtrom 1985]
- soluble; Solanum tuberosum, Arabidopsis thaliana, Brassica napus, Euphorbia lagascae, Homo sapiens, Mus musculus, Rattus norvegicus, Glycine max, Mammalia, Bos taurus, Xenopus laevis, Gallus gallus, Danio rerio [Morisseau 2000, Bellevik 2002a, Edqvist 2003, Newman 2003, Yu 2004, Shin 2005, Jones 2005, Morisseau 1998, Srivastava 2004, Lacourciere 1994, Arahira 2000, Sellers 2005, McElroy 2003, Schmelzer 2005, Gomez 2006, Morisseau 2008, Luria 2009, Merkel 2010, Simpkins 2010, Manhiani 2009, Oguro 2009a, Shen 2009c, Eldrup 2010, Kullmann 2009, Keserue 2010]
- soluble; further papers [Qiu 2011, Wang 2010, Revermann 2010b, Marino 2009, Oguro 2009b, Iliff 2009, Barbosa-Sicard 2009, Zhang 2009b, Shen 2009d, Falck 2009, Eldrup 2009, Li 2009, Deng 2010, Luo 2010, Xie 2010, Liu 2009b, Imig 2009, Marowsky 2009, Nishi 2010, Sun 2014, Wang 2013, Gupta 2012, Lonsdale 2012, Purba 2014, Thalji 2013]
- soluble; further papers [Pecic 2013, Burmistrov 2014, Shihadih 2015, Kim 2014, Amano 2014, Hung 2015, Harris 2013, Nelson 2013, Chen 2014, Woo 2012a, Morisseau 2014, la Buscato 2012, Lee 2014, Lee 2012, Zhang 2013, Froemel 2012]
- soluble (the enzyme has no N-terminal membrane anchor in contrast to the microsomal epoxide hydrolase, 3.3.2.9); Aspergillus niger [Arand 1999]

Source tissue:
- cerebrovascular expression and activity of sEH and plasma 14,15-dihydroxyeicosatrienoic acid content are lower in wild-type female than male mice, overview; Mus musculus [Zhang 2009b]
- clinically relevant murine model of myocardial infarction; Mus musculus [Li 2009]
- enzyme expression is reduced in spontaneously hypertensive rats compared to normotensive rats; Rattus norvegicus [Sellers 2005]
- in anterior pituitary cells exclusively cytosolic; Homo sapiens [Enayetallah 2006b]
- nearly no expression in leaves; Glycine max [Arahira 2000]
- sEH is expressed and metabolically active in various tissues and cell types, including endothelial cells and cardiomyocytes; Mus musculus, Homo sapiens [Deng 2010]
- sEH is found in nearly all tissues; Mus musculus [Bianco 2009]
- sEH is ubiquituously expressed; Mammalia [Revermann 2010b]
- sEH tissue distribution, no activity in lung, overview; Mus musculus [Luo 2010]
- stomach adenocarcinoma cells with low sEH staining. Skin basal cell carcinoma with low to moderate sEH staining. Testis seminoma with increased sEH expression. Ovary cystadenocarcinoma with low to moderate sEH staining. sEH absent from uterine endometrium. Squamous cell carcinoma of mouth/tongue with low to high sEH staining. Pharynx and larync squamous cell carcinoma with low to moderate sEH staining; Homo sapiens [Enayetallah 2006c]
- tissue distribution; Vicia sativa, Cavia porcellus, Homo sapiens, Rattus norvegicus, Sus scrofa, Triticum aestivum, Oryctolagus cuniculus, Spinacia oleracea, Zea mays, Solanum tuberosum, Nicotiana tabacum, Glycine max, Arabidopsis thaliana, Brassica napus, Ricinus communis, Mesocricetus auratus, Equus caballus, Apium graveolens, Macaca mulatta, Oryza sativa, Oncorhynchus mykiss, Ananas comosus, Oryzias latipes, Papio sp., Euphorbia lagascae, Mus musculus, Citrus jambhiri, Malus pumila, Pimephales promelas, Stenotomus chrysops [Newman 2005]
- wide tissue distribution; Mus musculus, Homo sapiens, Rattus norvegicus [Morisseau 2005]
- adipocyte; Homo sapiens [la Buscato 2012]
- adipocyte (sEH is synthesized in adipocytes and expression levels increase upon differentiation of 3T3-L1 preadipocytes. Although normalized sEH mRNA and protein levels do not differ in the fat pads from mice receiving a regular or a high-fat diet, total adipose sEH activity is higher in the obese mice. Peroxisome proliferator-activated receptor gamma agonists increase the expression of sEH in mature 3T3-L1 adipocytes in vitro and in adipose tissue in vivo); Mus musculus [De Taeye 2010]
- adipose tissue; Homo sapiens [Harris 2013]
- adrenal gland; Cavia porcellus, Homo sapiens [Miki 1989, Newman 2005]
- adrenal gland (cytosolic localization); Homo sapiens [Enayetallah 2006b]
- adrenal gland (exclusively cytosolic); Homo sapiens [Enayetallah 2006b]
- aerial part; Nicotiana tabacum [Newman 2005]
- alveolar wall (cytosolic localization); Homo sapiens [Enayetallah 2006b]
- alveolar wall (exclusively cytosolic); Homo sapiens [Enayetallah 2006b]
- amygdala; Mus musculus [Marowsky 2009]
- anterior pituitary gland (cytosolic localization); Homo sapiens [Enayetallah 2006b]
- aorta; Mus musculus [Zhang 2009a, Wang 2010, Deng 2010, Nayeem 2010]
- aorta (aortic endothelial cell, treatment with angiotensin II results in increased expression of soluble epoxide hydrolase at both the mRNA and protein level); Bos taurus [Ai 2007]
- aorta (aortic intima of both spontaneously hypertensive rats and rats infused with angiotensin II exhibits an elevated level of soluble epoxide hydrolase); Rattus norvegicus [Ai 2007]
- arteriole (smooth muscle of); Homo sapiens [Sura 2008]
- artery; Mus musculus [Zhang 2009a, Revermann 2010a]
- artery (renal, in the smooth muscle layer of the arterial wall); Homo sapiens [Yu 2004]
- astrocyte; Rattus norvegicus, Mus musculus [Rawal 2009, Marowsky 2009, Hung 2015]
- astrocyte (cortical and hippocampal); Mus musculus [Bianco 2009]
- astrocyte (scattered astrocyte); Homo sapiens [Sura 2008]
- bladder transitional cell carcinoma cell (low to high sEH staining); Homo sapiens [Enayetallah 2006c]
- blood; Mus musculus, Homo sapiens [Schmelzer 2005, Liu 2009a, Zhang 2009a, Meirer 2016]
- blood plasma; Homo sapiens, Mus musculus [Zhang 2008, Zhang 2009b]
- blood vessel; Homo sapiens, Mus musculus [Wang 2010, Zhang 2009b]
- blood vessel (cytosolic localization); Homo sapiens [Enayetallah 2006b]
- blood vessel (exclusively cytosolic); Homo sapiens [Enayetallah 2006b]
- brain; Cavia porcellus, Mus musculus, Rattus norvegicus, Homo sapiens [Miki 1989, Shin 2005, Sellers 2005, Newman 2005, Decker 2009, Rawal 2009, Zhang 2009b, Imig 2009, Harris 2013]
- brain (distribution of enzyme mainly in the neuronal cell bodies, oligodendrocytes and scattered astrocytes. High expression of enzyme in ependymal cells of choroid plexus); Homo sapiens [Sura 2008]
- brain (expression of soluble epoxide hydrolase is significantly lower in stroke-prone than in stroke-resitant rats. Identification of 3 polymorphisms that significantly influence promoter transcriptional activity in vitro); Rattus norvegicus [Corenblum 2008]
- brain (in vascular smooth muscle and endothelial cell layers, in white matter); Homo sapiens [Iliff 2009]
- brain (in vascular smooth muscle and endothelial cell layersm in white matter. sEH in rodent brain is neither vascular nor glial, but rather neuronal. In brain parenchymal tissue, sEH is markedly expressed in neuronal cell bodies and processes, particularly within the cerebral cortex and striatum); Mus musculus [Iliff 2009]
- brain (lowest expression); Xenopus laevis [Purba 2014]
- brain (sEH distribution, immunohistochemical analysis, overview. sEH immunoreactivity is almost exclusively located in astrocytes throughout the brain, except in the central amygdala, where neurons are also positive for sEH); Mus musculus [Marowsky 2009]
- brain (wide expression of sEH in cortical and hippocampal astrocytes and also in a few specific neuron types in the cortex, cerebellum, and medulla, immunohistochemical analysis, overview); Mus musculus [Bianco 2009]
- brain cortex; Rattus norvegicus, Mus musculus [Rawal 2009, Bianco 2009, Iliff 2009]
- brain microvascular endothelial cell; Mus musculus [Gupta 2012]
- brain stem; Rattus norvegicus [Sellers 2005]
- breast adenocarcinoma cell line (low to moderate sEH staining); Homo sapiens [Enayetallah 2006c]
- carcinoma cell (different types of malignant neoplasm); Homo sapiens [Enayetallah 2006c]
- cardiomyocyte; Mus musculus, Homo sapiens [Ai 2009, Merkel 2010, Deng 2010]
- carotid artery; Mus musculus [Wang 2010]
- cerebellum; Mus musculus [Bianco 2009]
- colonic adenocarcinoma cell (low to moderate sEH staining); Homo sapiens [Enayetallah 2006c]
- commercial preparation; Aspergillus niger [Monfort 2004]
- commercial preparation (recombinant enzyme); Homo sapiens [Falck 2009]
- connective tissue; Mus musculus [Revermann 2010a]
- coronary artery; Bos taurus [Falck 2009]
- corpus striatum; Mus musculus [Iliff 2009]
- cotyledon (the gene is expressed in cotyledon and hypocotyl); Euphorbia lagascae [Edqvist 2003]
- culture condition:styrene oxide-grown cell; Pseudomonas sp. [Li 2003]
- culture condition:styrene-grown cell; Pseudomonas sp. [Li 2003]
- dentate gyrus; Mus musculus [Hung 2015]
- ejaculatory duct epithelium (cytosolic localization); Homo sapiens [Enayetallah 2006b]
- embryo; Xenopus laevis [Purba 2014]
- endometrium (cytosolic localization); Homo sapiens [Enayetallah 2006b]
- endosperm; Euphorbia lagascae, Ricinus communis [Edqvist 2003, Newman 2005]
- endothelial cell; Homo sapiens, Mus musculus [Barbosa-Sicard 2009, Deng 2010, Xie 2010]
- endothelial cell (from lung); Mus musculus [Barbosa-Sicard 2009]
- endothelial cell (of aorta, treatment with angiotensin II results in increased expression of soluble epoxide hydrolase at both the mRNA and protein level); Bos taurus [Ai 2007]
- endothelium; Homo sapiens [Zhang 2013]
- endothelium (vascular); Homo sapiens [Newman 2005]
- ependymocyte (of choroid plexus); Homo sapiens [Sura 2008]
- epidermis; Homo sapiens, Mus musculus [Yamanashi 2018]
- epididymis; Homo sapiens [Newman 2005]
- epididymis (caput, corpus, cauda); Rattus norvegicus [DuTeaux 2004]
- eye; Xenopus laevis [Purba 2014]
- fruit; Malus pumila [Newman 2005]
- glia (restricted primarily to oligodendrocytes in the white matter); Homo sapiens [Iliff 2009]
- gonad; Homo sapiens, Strongylocentrotus purpuratus [Newman 2005, Harris 2008]
- heart; Rattus norvegicus, Mus musculus, Homo sapiens, Mammalia, Xenopus laevis [Newman 2005, Seubert 2006, Decker 2009, Gross 2009, Monti 2008, Ai 2009, Merkel 2010, Qiu 2011, Revermann 2010b, Chaudhary 2010, Zhang 2009b, Deng 2010, Luo 2010, Imig 2009, Purba 2014, Harris 2013]
- HEK-293 cell; Homo sapiens [Barbosa-Sicard 2009, Shen 2009d]
- HEP-3B cell; Homo sapiens [Oguro 2009a, Oguro 2009b]
- Hep-G2 cell; Homo sapiens [Eldrup 2009]

References:
[Wixtrom 1985] Wixtrom, R.N.; Hammock, B.D. Membrane-bound and soluble-fraction epoxide hydrolases (1985), Biochem. Pharmacol. Toxicol., 1, 1-93.
[Schladt 1988b] Schladt, L.; Thomas, H.; Hartmann, R.; Oesch, F. Human liver cytosolic epoxide hydrolases (1988), Eur. J. Biochem., 176, 715-723.
[Miki 1989] Miki, I.; Shimizu, T.; Seyama, Y.; Kitamura, S.; Yamaguchi, K.; Sano, H.; Ueno, H.; Hiratsuka, A.; Watanabe, T. Enzymic conversion of 11,12-leukotriene A4 to 11,12-dihydroxy-5,14-cis-7,9-trans-eicosatetraenoic acid. Purification of an epoxide hydrolase from the guinea pig liver cytosol (1989), J. Biol. Chem., 264, 5799-5805.
[Chang 1991] Chang, C.; Gill, S.S. Purification and characterization of an epoxide hydrolase from the peroxisomal fraction of mouse liver (1991), Arch. Biochem. Biophys., 285, 276-284.
[Morisseau 2000] Morisseau, C.; Beetham, J.K.; Pinot, F.; Debernard, S.; Newman, J.W.; Hammock, B.D. Cress and potato soluble epoxide hydrolases: purification, biochemical characterization, and comparison to mammalian enzymes (2000), Arch. Biochem. Biophys., 378, 321-332.
[Summerer 2002] Summerer, S.; Hanano, A.; Utsumi, S.; Arand, M.; Schuber, F.; Blee, E. Stereochemical features of the hydrolysis of 9,10-epoxystearic acid catalysed by plant and mammalian epoxide hydrolases (2002), Biochem. J., 366, 471-480.
[Li 2003] Li, C.; Liu, Q.; Song, X.; Ding, D.; Ji, A.; Qu, Y. Epoxide hydrolase-catalyzed resolution of ethyl 3-phenylglycidate using whole cells of Pseudomonas sp (2003), Biotechnol. Lett., 25, 2113-2116.
[Bellevik 2002a] Bellevik, S.; Zhang, J.; Meijer, J. Brassica napus soluble epoxide hydrolase (BNSEH1) (2002), Eur. J. Biochem., 269, 5295-5302.
[Edqvist 2003] Edqvist, J.; Farbos, I. A germination-specific epoxide hydrolase from Euphorbia lagascae (2003), Planta, 216, 403-412.
[Newman 2003] Newman, J.W.; Morisseau, C.; Harris, T.R.; Hammock, B.D. The soluble epoxide hydrolase encoded by EPXH2 is a bifunctional enzyme with novel lipid phosphate phosphatase activity (2003), Proc. Natl. Acad. Sci. USA, 100, 1558-1563.
[Monfort 2004] Monfort, N.; Archelas, A.; Furstoss, R. Enzymatic transformations. Part 55: Highly productive epoxide hydrolase catalyzed resolution of an azole antifungal key synthon (2004), Tetrahedron, 60, 601-605.
[DuTeaux 2004] DuTeaux, S.B.; Newman, J.W.; Morisseau, C.; Fairbairn, E.A.; Jelks, K.; Hammock, B.D.; Miller, M.G. Epoxide hydrolases in the rat epididymis: possible roles in xenobiotic and endogenous fatty acid metabolism (2004), Toxicol. Sci., 78, 187-195.
[Yu 2004] Yu, Z.; Davis, B.B.; Morisseau, C.; Hammock, B.D.; Olson, J.L.; Kroetz, D.L.; Weiss, R.H. Vascular localization of soluble epoxide hydrolase in the human kidney (2004), Am. J. Physiol., 286, F720-726.
[Shin 2005] Shin, J.H.; Engidawork, E.; Delabar, J.M.; Lubec, G. Identification and characterization of soluble epoxide hydrolase in mouse brain by a robust protein biocehmical method (2005), Amino Acids, 28, 63-69.
[Jones 2005] Jones, P.D.; Wolf, N.M.; Morisseau, C.; Whetstone, P.; Hock, B.; Hammock, B.D. Fluorescent substrates for soluble epoxide hydrolase and application to inhibition studies (2005), Anal. Biochem., 343, 66-75.
[Morisseau 2005] Morisseau, C.; Hammock, B.D. Epoxide hydrolases: mechanisms, inhibitor designs, and biological roles (2005), Annu. Rev. Pharmacol. Toxicol., 45, 311-333.
[Morisseau 1998] Morisseau, C.; Du, G.; Newman, J.W.; Hammock, B.D. Mechanism of mammalian soluble epoxide hydrolase inhibition by chalcone oxide derivatives (1998), Arch. Biochem. Biophys., 356, 214-228.
[Srivastava 2004] Srivastava, P.K.; Sharma, V.K.; Kalonia, D.S.; Grant, D.F. Polymorphisms in human soluble epoxide hydrolase: effects on enzyme activity, enzyme stability, and quarternary structure (2004), Arch. Biochem. Biophys., 427, 164-169.
[Arand 1999] Arand, M.; Hemmer, H.; Duerk, H.; Barattis, J.; Archelas, A.; Furstoss, R. Cloning and molecular characterization of a soluble epoxide hydrolase from Aspergillus niger that is related to mammalian microsomal epoxide hydrolase (1999), Biochem. J., 344, 273-280.
[Lacourciere 1994] Lacourciere, G.M.; Armstrong, R.N. Microsomal ans soluble epoxide hydrolases are members of the same family of C-X bond hydrolase enzymes (1994), Chem. Res. Toxicol., 7, 121-124.
[Arahira 2000] Arahira, M.; Nong, V.H.; Udaka, K.; Fukazawa, C. Purification, molecular cloning and ethylene-inducible expression of a soluble-type epoxide hydrolase from soybean (Glycine max [L.] Merr.) (2000), Eur. J. Biochem., 267, 2649-2657.
[Sellers 2005] Sellers, K.W.; Sun, C.; Diez-Freire, C.; Waki, H.; Morisseau, C.; Falck, J.R.; Hammock, B.D.; Paton, J.F.; Raizada, M.K. Novel mechanism of brain soluble epoxide hydrolase-mediated blood pressure regulation in the spontaneously hypertensive rat (2005), FASEB J., 19, 626-628.
[Mullen 1999] Mullen, R.T.; Trelease, R.N.; Duerk, H.; Arand.M.; Hammock, B.D.; Oesch, F.; Grant, D.F. Differential subcellular localization of endogenous and transfected soluble epoxide hydrolase in mammalian cells: evidence for isozyme variants (1999), FEBS Lett., 445, 301-305.
[Enayetallah 2006b] Enayetallah, A.E.; French, R.A.; Barber, M.; Grant, D.F. Cell-specific subcellular localization of soluble epoxide hydrolase in human tissues (2006), J. Histochem. Cytochem., 54, 329-335.
[McElroy 2003] McElroy, N.R.; Jurs, P.C. QSAR and classification of murine and human soluble epoxide hydrolase inhibition by urea-like compounds (2003), J. Med. Chem., 46, 1066-1080.
[Schmelzer 2005] Schmelzer, K.R.; Kubala, L.; Newman, J.W.; Kim, I.H.; Eiserich, J.P.; Hammock, B.D. Soluble epoxide hydrolase is a therapeutic target for acute inflammation (2005), Proc. Natl. Acad. Sci. USA, 102, 9772-9777.
[Newman 2005] Newman, J.W.; Morisseau, C.; Hammock, B.D. Epoxide hydrolases: their roles and interactions with lipid metabolism (2005), Prog. Lipid Res., 44, 1-51.
[Gomez 2006] Gomez, G.A.; Morisseau, C.; Hammock, B.D.; Christianson, D.W. Human soluble epoxide hydrolase: structural basis of inhibition by 4-(3-cyclohexylureido)-carboxylic acids (2006), Protein Sci., 15, 58-64.
[Enayetallah 2006c] Enayetallah, A.E.; French, R.A.; Grant, D.F. Distribution of soluble epoxide hydrolase, cytochrome P450 2C8, 2C9, and 2J2 in human malignant neoplasms (2006), J. Mol. Histol., 37, 133-141.
[Labitzke 2007] Labitzke, E.M.; Diani-Moore, S.; Rifkind, A.B. Mitochondrial P450-dependent arachidonic acid metabolism by TCDD-induced hepatic CYP1A5; conversion of EETs to DHETs by mitochondrial soluble epoxide hydrolase (2007), Arch. Biochem. Biophys., 468, 70-81.
[Seubert 2006] Seubert, J.M.; Sinal, C.J.; Graves, J.; DeGraff, L.M.; Bradbury, J.A.; Lee, C.R.; Goralski, K.; Carey, M.A.; Luria, A.; Newman, J.W.; Hammock, B.D.; Falck, J.R.; Roberts, H.; Rockman, H.A.; Murphy, E.; Zeldin, D.C. Role of soluble epoxide hydrolase in postischemic recovery of heart contractile function (2006), Circ. Res., 99, 442-450.
[Corenblum 2008] Corenblum, M.J.; Wise, V.E.; Georgi, K.; Hammock, B.D.; Doris, P.A.; Fornage, M. Altered soluble epoxide hydrolase gene expression and function and vascular disease risk in the stroke-prone spontaneously hypertensive rat (2008), Hypertension, 51, 567-573.
[Sura 2008] Sura, P.; Sura, R.; Enayetallah, A.E.; Grant, D.F. Distribution and expression of soluble epoxide hydrolase in human brain (2008), J. Histochem. Cytochem., 56, 551-559.
[Ai 2007] Ai, D.; Fu, Y.; Guo, D.; Tanaka, H.; Wang, N.; Tang, C.; Hammock, B.D.; Shyy, J.Y.; Zhu, Y. Angiotensin II up-regulates soluble epoxide hydrolase in vascular endothelium in vitro and in vivo (2007), Proc. Natl. Acad. Sci. USA, 104, 9018-9023.
[Decker 2009] Decker, M.; Arand, M.; Cronin, A. Mammalian epoxide hydrolases in xenobiotic metabolism and signalling (2009), Arch. Toxicol., 83, 297-318.
[Liu 2009a] Liu, J.Y.; Tsai, H.J.; Hwang, S.H.; Jones, P.D.; Morisseau, C.; Hammock, B.D. Pharmacokinetic optimization of four soluble epoxide hydrolase inhibitors for use in a murine model of inflammation (2009), Br. J. Pharmacol., 156, 284-296.
[Gross 2009] Gross, G.J.; Nithipatikom, K. Soluble epoxide hydrolase: a new target for cardioprotection (2009), Curr. Opin. Investig. Drugs, 10, 253-258.
[Harris 2008] Harris, T.R.; Aronov, P.A.; Hammock, B.D. Soluble epoxide hydrolase homologs in Strongylocentrotus purpuratus suggest a gene duplication event and subsequent divergence (2008), DNA Cell Biol., 27, 467-477.
[Luo 2008] Luo, B.; Norris, C.; Bolstad, E.S.; Knecht, D.A.; Grant, D.F. Protein quaternary structure and expression levels contribute to peroxisomal-targeting-sequence-1-mediated peroxisomal import of human soluble epoxide hydrolase (2008), J. Mol. Biol., 380, 31-41.
[Rawal 2009] Rawal, S.; Morisseau, C.; Hammock, B.D.; Shivachar, A.C. Differential subcellular distribution and colocalization of the microsomal and soluble epoxide hydrolases in cultured neonatal rat brain cortical astrocytes (2009), J. Neurosci. Res., 87, 218-227.
[Monti 2008] Monti, J.; Fischer, J.; Paskas, S.; Heinig, M.; Schulz, H.; Goesele, C.; Heuser, A.; Fischer, R.; Schmidt, C.; Schirdewan, A.; Gross, V.; Hummel, O.; Maatz, H.; Patone, G.; Saar, K.; Vingron, M.; Weldon, S.M.; Lindpaintner, K.; Hammock, B.D.; Rohde, K.; Dietz, R.; Cook, S.A.; Schunck, W.H.; Luft, F.C.; Hub, H.u.b.n. Soluble epoxide hydrolase is a susceptibility factor for heart failure in a rat model of human disease (2008), Nat. Genet., 40, 529-537.
[Morisseau 2008] Morisseau, C.; Hammock, B.D. Gerry Brooks and epoxide hydrolases: four decades to a pharmaceutical (2008), Pest Manag. Sci., 64, 594-609.
[Zhang 2008] Zhang, L.; Ding, H.; Yan, J.; Hui, R.; Wang, W.; Kissling, G.E.; Zeldin, D.C.; Wang, D.W. Genetic variation in cytochrome P450 2J2 and soluble epoxide hydrolase and risk of ischemic stroke in a Chinese population (2008), Pharmacogenet. Genomics, 18, 45-51.
[Ai 2009] Ai, D.; Pang, W.; Li, N.; Xu, M.; Jones, P.D.; Yang, J.; Zhang, Y.; Chiamvimonvat, N.; Shyy, J.Y.; Hammock, B.D.; Zhu, Y. Soluble epoxide hydrolase plays an essential role in angiotensin II-induced cardiac hypertrophy (2009), Proc. Natl. Acad. Sci. USA, 106, 564-569.
[Luria 2009] Luria, A.; Morisseau, C.; Tsai, H.J.; Yang, J.; Inceoglu, B.; De Taeye, B.; Watkins, S.M.; Wiest, M.M.; German, J.B.; Hammock, B.D. Alteration in plasma testosterone levels in male mice lacking soluble epoxide hydrolase (2009), Am. J. Physiol. Endocrinol. Metab., 297, E375-E383.
[Merkel 2010] Merkel, M.J.; Liu, L.; Cao, Z.; Packwood, W.; Young, J.; Alkayed, N.J.; Van Winkle, D.M. Inhibition of soluble epoxide hydrolase preserves cardiomyocytes: role of STAT3 signaling (2010), Am. J. Physiol. Heart Circ. Physiol., 298, H679-H687.
[Simpkins 2010] Simpkins, A.N.; Rudic, R.D.; Roy, S.; Tsai, H.J.; Hammock, B.D.; Imig, J.D. Soluble epoxide hydrolase inhibition modulates vascular remodeling (2010), Am. J. Physiol. Heart Circ. Physiol., 298, H795-H806.
[Manhiani 2009] Manhiani, M.; Quigley, J.E.; Knight, S.F.; Tasoobshirazi, S.; Moore, T.; Brands, M.W.; Hammock, B.D.; Imig, J.D. Soluble epoxide hydrolase gene deletion attenuates renal injury and inflammation with DOCA-salt hypertension (2009), Am. J. Physiol. Renal Physiol., 297, F740-F748.
[Zhang 2009a] Zhang, L.N.; Vincelette, J.; Cheng, Y.; Mehra, U.; Chen, D.; Anandan, S.K.; Gless, R.; Webb, H.K.; Wang, Y.X. Inhibition of soluble epoxide hydrolase attenuated atherosclerosis, abdominal aortic aneurysm formation, and dyslipidemia (2009), Arterioscler. Thromb. Vasc. Biol., 29, 1265-1270.
[Revermann 2010a] Revermann, M.; Schloss, M.; Barbosa-Sicard, E.; Mieth, A.; Liebner, S.; Morisseau, C.; Geisslinger, G.; Schermuly, R.T.; Fleming, I.; Hammock, B.D.; Brandes, R.P. Soluble epoxide hydrolase deficiency attenuates neointima formation in the femoral cuff model of hyperlipidemic mice (2010), Arterioscler. Thromb. Vasc. Biol., 30, 909-914.
[Oguro 2009a] Oguro, A.; Sakamoto, K.; Suzuki, S.; Imaoka, S. Contribution of hydrolase and phosphatase domains in soluble epoxide hydrolase to vascular endothelial growth factor expression and cell growth (2009), Biol. Pharm. Bull., 32, 1962-1967.
[Shen 2009c] Shen, H.C.; Ding, F.X.; Deng, Q.; Xu, S.; Tong, X.; Zhang, X.; Chen, Y.; Zhou, G.; Pai, L.Y.; Alonso-Galicia, M.; Roy, S.; Zhang, B.; Tata, J.R.; Berger, J.P.; Colletti, S.L. A strategy of employing aminoheterocycles as amide mimics to identify novel, potent and bioavailable soluble epoxide hydrolase inhibitors (2009), Bioorg. Med. Chem. Lett., 19, 5716-5721.
[Eldrup 2010] Eldrup, A.B.; Soleymanzadeh, F.; Farrow, N.A.; Kukulka, A.; De Lombaert, S. Optimization of piperidyl-ureas as inhibitors of soluble epoxide hydrolase (2010), Bioorg. Med. Chem. Lett., 20, 571-575.
[Kullmann 2009] Kullmann, S.; Binner, P.; Rackebrandt, K.; Huge, A.; Haltern, G.; Lankisch, M.; Fueth, R.; von Hodenberg, E.; Bestehorn, H.P.; Scheffold, T. Variation in the human soluble epoxide hydrolase gene and risk of restenosis after percutaneous coronary intervention (2009), BMC Cardiovasc. Disord., 9, 48.
[Bianco 2009] Bianco, R.A.; Agassandian, K.; Cassell, M.D.; Spector, A.A.; Sigmund, C.D. Characterization of transgenic mice with neuron-specific expression of soluble epoxide hydrolase (2009), Brain Res., 1291, 60-72.
[Keserue 2010] Keserue, B.; Barbosa-Sicard, E.; Schermuly, R.T.; Tanaka, H.; Hammock, B.D.; Weissmann, N.; Fisslthaler, B.; Fleming, I. Hypoxia-induced pulmonary hypertension: comparison of soluble epoxide hydrolase deletion vs. inhibition (2010), Cardiovasc. Res., 85, 232-240.
[Qiu 2011] Qiu, H.; Li, N.; Liu, J.Y.; Harris, T.R.; Hammock, B.D.; Chiamvimonvat, N. Soluble epoxide hydrolase inhibitors and heart failure (2011), Cardiovasc. Ther., 29, 99-111.
[Wang 2010] Wang, Y.X.; Ulu, A.; Zhang, L.N.; Hammock, B. Soluble epoxide hydrolase in atherosclerosis (2010), Curr. Atheroscler. Rep., 12, 174-183.
[Revermann 2010b] Revermann, M. Pharmacological inhibition of the soluble epoxide hydrolase-from mouse to man (2010), Curr. Opin. Pharmacol., 10, 173-178.
[Marino 2009] Marino, J.P. Soluble epoxide hydrolase, a target with multiple opportunities for cardiovascular drug discovery (2009), Curr. Top. Med. Chem., 9, 452-463.
[Oguro 2009b] Oguro, A.; Fujita, N.; Imaoka, S. Regulation of soluble epoxide hydrolase (sEH) in mice with diabetes: high glucose suppresses sEH expression (2009), Drug Metab. Pharmacokinet., 24, 438-445.
[Iliff 2009] Iliff, J.J.; Alkayed, N.J. Soluble epoxide hydrolase inhibition: targeting multiple mechanisms of ischemic brain injury with a single agent (2009), Future Neurol., 4, 179-199.
[Barbosa-Sicard 2009] Barbosa-Sicard, E.; Froemel, T.; Keserue, B.; Brandes, R.P.; Morisseau, C.; Hammock, B.D.; Braun, T.; Krueger, M.; Fleming, I. Inhibition of the soluble epoxide hydrolase by tyrosine nitration (2009), J. Biol. Chem., 284, 28156-28163.
[Chaudhary 2010] Chaudhary, K.R.; Abukhashim, M.; Hwang, S.H.; Hammock, B.D.; Seubert, J.M. Inhibition of soluble epoxide hydrolase by trans-4-[4-(3-adamantan-1-yl-ureido)-cyclohexyloxy]-benzoic acid is protective against ischemia-reperfusion injury (2010), J. Cardiovasc. Pharmacol., 55, 67-73.
[Zhang 2009b] Zhang, W.; Iliff, J.J.; Campbell, C.J.; Wang, R.K.; Hurn, P.D.; Alkayed, N.J. Role of soluble epoxide hydrolase in the sex-specific vascular response to cerebral ischemia (2009), J. Cereb. Blood Flow Metab., 29, 1475-1481.
[Shen 2009d] Shen, H.; Ding, F.; Wang, S.; Deng, Q.; Zhang, X.; Chen, Y.; Zhou, G.; Xu, S.; Chen, H.; Tong, X.; Tong, V.; Mitra, K.; Kumar, S.; Tsai, C.; Stevenson, A.; Pai, L.; Alonso-Galicia, M.; Chen, X.; Soisson, S.; Roy, S.; Zhang, B.; Tata, J.; Berger, J.; Colle Discovery of a highly potent, selective, and bioavailable soluble epoxide hydrolase inhibitor with excellent ex vivo target engagement (2009), J. Med. Chem., 52, 5009-5012.
[Falck 2009] Falck, J.; Kodela, R.; Manne, R.; Atcha, K.; Puli, N.; Dubasi, N.; Manthati, V.; Capdevila, J.; Yi, X.; Goldman, D.; Morisseau, C.; Hammock, B.; Campbell, W. 14,15-Epoxyeicosa-5,8,11-trienoic acid (14,15-EET) surrogates containing epoxide bioisosteres: Influence upon vascular relaxation and soluble epoxide hydrolase inhibition (2009), J. Med. Chem., 52, 5069-5075.
[Eldrup 2009] Eldrup, A.B.; Soleymanzadeh, F.; Taylor, S.J.; Muegge, I.; Farrow, N.A.; Joseph, D.; McKellop, K.; Man, C.C.; Kukulka, A.; De Lombaert, S. Structure-based optimization of arylamides as inhibitors of soluble epoxide hydrolase (2009), J. Med. Chem., 52, 5880-5895.
[Li 2009] Li, N.; Liu, J.Y.; Timofeyev, V.; Qiu, H.; Hwang, S.H.; Tuteja, D.; Lu, L.; Yang, J.; Mochida, H.; Low, R.; Hammock, B.D.; Chiamvimonvat, N. Beneficial effects of soluble epoxide hydrolase inhibitors in myocardial infarction model: Insight gained using metabolomic approaches (2009), J. Mol. Cell. Cardiol., 47, 835-845.
[Deng 2010] Deng, Y.; Theken, K.N.; Lee, C.R. Cytochrome P450 epoxygenases, soluble epoxide hydrolase, and the regulation of cardiovascular inflammation (2010), J. Mol. Cell. Cardiol., 48, 331-341.
[Luo 2010] Luo, P.; Chang, H.H.; Zhou, Y.; Zhang, S.; Hwang, S.H.; Morisseau, C.; Wang, C.Y.; Inscho, E.W.; Hammock, B.D.; Wang, M.H. Inhibition or deletion of soluble epoxide hydrolase prevents hyperglycemia, promotes insulin secretion, and reduces islet apoptosis (2010), J. Pharmacol. Exp. Ther., 334, 430-438.
[Xie 2010] Xie, W.; Tang, X.; Lu, Q.; Ames, R.S.; Ratcliffe, S.J.; Li, H. Development of a high throughput cell-based assay for soluble epoxide hydrolase using BacMam technology (2010), Mol. Biotechnol., 45, 207-217.
[Liu 2009b] Liu, J.Y.; Park, S.H.; Morisseau, C.; Hwang, S.H.; Hammock, B.D.; Weiss, R.H. Sorafenib has soluble epoxide hydrolase inhibitory activity, which contributes to its effect profile in vivo (2009), Mol. Cancer Ther., 8, 2193-2203.
[Imig 2009] Imig, J.D.; Hammock, B.D. Soluble epoxide hydrolase as a therapeutic target for cardiovascular diseases (2009), Nat. Rev. Drug Discov., 8, 794-805.
[Marowsky 2009] Marowsky, A.; Burgener, J.; Falck, J.R.; Fritschy, J.M.; Arand, M. Distribution of soluble and microsomal epoxide hydrolase in the mouse brain and its contribution to cerebral epoxyeicosatrienoic acid metabolism (2009), Neuroscience, 163, 646-661.
[Nishi 2010] Nishi, K.; Kim, I.H.; Ma, S.J. Expression of the human soluble epoxide hydrolase in Escherichia coli by auto-induction for the study of high-throughput inhibition assays (2010), Protein Expr. Purif., 69, 34-38.
[Nayeem 2010] Nayeem, M.A.; Zeldin, D.C.; Boegehold, M.A.; Morisseau, C.; Marowsky, A.; Ponnoth, D.S.; Roush, K.P.; Falck, J.R. Modulation by salt intake of the vascular response mediated through adenosine A(2A) receptor: role of CYP epoxygenase and soluble epoxide hydrolase (2010), Am. J. Physiol. Regul. Integr. Comp. Physiol., 299, R325-R333.
[De Taeye 2010] De Taeye, B.; Morisseau, C.; Coyle, J.; Covington, J.; Luria, A.; Yang, J.; Murphy, S.; Friedman, D.; Hammock, B.; Vaughan, D. Expression and regulation of soluble epoxide hydrolase in adipose tissue (2010), Obesity (Silver Spring), 18, 489-498.
[Sun 2014] Sun, D.; Cuevas, A.J.; Gotlinger, K.; Hwang, S.H.; Hammock, B.D.; Schwartzman, M.L.; Huang, A. Soluble epoxide hydrolase-dependent regulation of myogenic response and blood pressure (2014), Am. J. Physiol. Heart Circ. Physiol., 306, H1146-H1153.
[Wang 2013] Wang, Q.; Pang, W.; Cui, Z.; Shi, J.; Liu, Y.; Liu, B.; Zhou, Y.; Guan, Y.; Hammock, B.D.; Wang, Y.; Zhu, Y. Upregulation of soluble epoxide hydrolase in proximal tubular cells mediated proteinuria-induced renal damage (2013), Am. J. Physiol. Renal Physiol., 304, F168-F176.
[Gupta 2012] Gupta, N.C.; Davis, C.M.; Nelson, J.W.; Young, J.M.; Alkayed, N.J. Soluble epoxide hydrolase: sex differences and role in endothelial cell survival (2012), Arterioscler. Thromb. Vasc. Biol., 32, 1936-1942.
[Lonsdale 2012] Lonsdale, R.; Hoyle, S.; Grey, D.T.; Ridder, L.; Mulholland, A.J. Determinants of reactivity and selectivity in soluble epoxide hydrolase from quantum mechanics/molecular mechanics modeling (2012), Biochemistry, 51, 1774-1786.
[Purba 2014] Purba, E.R.; Oguro, A.; Imaoka, S. Isolation and characterization of Xenopus soluble epoxide hydrolase (2014), Biochim. Biophys. Acta, 1841, 954-962.
[Thalji 2013] Thalji, R.K.; McAtee, J.J.; Belyanskaya, S.; Brandt, M.; Brown, G.D.; Costell, M.H.; Ding, Y.; Dodson, J.W.; Eisennagel, S.H.; Fries, R.E.; Gross, J.W.; Harpel, M.R.; Holt, D.A.; Israel, D.I.; Jolivette, L.J.; Krosky, D.; Li, H.; Lu, Q.; Mandichak, T.; Roethke, T.; Schnackenberg, C.G.; Schwartz, B.; Shewchuk, L.M. Discovery of 1-(1,3,5-triazin-2-yl)piperidine-4-carboxamides as inhibitors of soluble epoxide hydrolase (2013), Bioorg. Med. Chem. Lett., 23, 3584-3588.
[Pecic 2013] Pecic, S.; Pakhomova, S.; Newcomer, M.E.; Morisseau, C.; Hammock, B.D.; Zhu, Z.; Rinderspacher, A.; Deng, S.X. Synthesis and structure-activity relationship of piperidine-derived non-urea soluble epoxide hydrolase inhibitors (2013), Bioorg. Med. Chem. Lett., 23, 417-421.
[Burmistrov 2014] Burmistrov, V.; Morisseau, C.; Lee, K.S.; Shihadih, D.S.; Harris, T.R.; Butov, G.M.; Hammock, B.D. Symmetric adamantyl-diureas as soluble epoxide hydrolase inhibitors (2014), Bioorg. Med. Chem. Lett., 24, 2193-2197.
[Shihadih 2015] Shihadih, D.S.; Harris, T.R.; Yang, J.; Merzlikin, O.; Lee, K.S.; Hammock, B.D.; Morisseau, C. Identification of potent inhibitors of the chicken soluble epoxide hydrolase (2015), Bioorg. Med. Chem. Lett., 25, 276-279.
[Kim 2014] Kim, I.H.; Lee, I.H.; Nishiwaki, H.; Hammock, B.D.; Nishi, K. Structure-activity relationships of substituted oxyoxalamides as inhibitors of the human soluble epoxide hydrolase (2014), Bioorg. Med. Chem., 22, 1163-1175.
[Amano 2014] Amano, Y.; Yamaguchi, T.; Tanabe, E. Structural insights into binding of inhibitors to soluble epoxide hydrolase gained by fragment screening and X-ray crystallography (2014), Bioorg. Med. Chem., 22, 2427-2434.
[Hung 2015] Hung, Y.W.; Hung, S.W.; Wu, Y.C.; Wong, L.K.; Lai, M.T.; Shih, Y.H.; Lee, T.S.; Lin, Y.Y. Soluble epoxide hydrolase activity regulates inflammatory responses and seizure generation in two mouse models of temporal lobe epilepsy (2015), Brain Behav. Immun., 43, 118-129.
[Harris 2013] Harris, T.R.; Hammock, B.D. Soluble epoxide hydrolase: gene structure, expression and deletion (2013), Gene, 526, 61-74.
[Nelson 2013] Nelson, J.W.; Subrahmanyan, R.M.; Summers, S.A.; Xiao, X.; Alkayed, N.J. Soluble epoxide hydrolase dimerization is required for hydrolase activity (2013), J. Biol. Chem., 288, 7697-7703.
[Chen 2014] Chen, H.; Zhang, Y.; Ye, C.; Feng, T.T.; Han, J.G. Insight into the binding modes and inhibition mechanisms of adamantyl-based 1,3-disubstituted urea inhibitors in the active site of the human soluble epoxide hydrolase (2014), J. Biomol. Struct. Dyn., 32, 1231-1247.
[Woo 2012a] Woo, M.; Kim, H.; Lee, E. Development and characterization of recombinant whole cells expressing the soluble epoxide hydrolase of Danio rerio and its variant for enantioselective resolution of racemic styrene oxides (2012), J. Indust. Eng. Chem., 18, 384-391.
[Morisseau 2014] Morisseau, C.; Wecksler, A.T.; Deng, C.; Dong, H.; Yang, J.; Lee, K.S.; Kodani, S.D.; Hammock, B.D. Effect of soluble epoxide hydrolase polymorphism on substrate and inhibitor selectivity and dimer formation (2014), J. Lipid Res., 55, 1131-1138.
[la Buscato 2012] la Buscato, E.; Bloecher, R.; Lamers, C.; Klingler, F.M.; Hahn, S.; Steinhilber, D.; Schubert-Zsilavecz, M.; Proschak, E. Design and synthesis of dual modulators of soluble epoxide hydrolase and peroxisome proliferator-activated receptors (2012), J. Med. Chem., 55, 10771-10775.
[Lee 2014] Lee, K.S.; Liu, J.Y.; Wagner, K.M.; Pakhomova, S.; Dong, H.; Morisseau, C.; Fu, S.H.; Yang, J.; Wang, P.; Ulu, A.; Mate, C.A.; Nguyen, L.V.; Hwang, S.H.; Edin, M.L.; Mara, A.A.; Wulff, H.; Newcomer, M.E.; Zeldin, D.C.; Hammock, B.D. Optimized inhibitors of soluble epoxide hydrolase improve in vitro target residence time and in vivo efficacy (2014), J. Med. Chem., 57, 7016-7030.
[Lee 2012] Lee, J.P.; Yang, S.H.; Lee, H.Y.; Kim, B.; Cho, J.Y.; Paik, J.H.; Oh, Y.J.; Kim, D.K.; Lim, C.S.; Kim, Y.S. Soluble epoxide hydrolase activity determines the severity of ischemia-reperfusion injury in kidney (2012), PLoS ONE, 7, e37075.
[Zhang 2013] Zhang, W.; Davis, C.M.; Edin, M.L.; Lee, C.R.; Zeldin, D.C.; Alkayed, N.J. Role of endothelial soluble epoxide hydrolase in cerebrovascular function and ischemic injury (2013), PLoS ONE, 8, e61244.
[Froemel 2012] Froemel, T.; Jungblut, B.; Hu, J.; Trouvain, C.; Barbosa-Sicard, E.; Popp, R.; Liebner, S.; Dimmeler, S.; Hammock, B.D.; Fleming, I. Soluble epoxide hydrolase regulates hematopoietic progenitor cell function via generation of fatty acid diols (2012), Proc. Natl. Acad. Sci. USA, 109, 9995-10000.
[Yamanashi 2018] Yamanashi, H.; Boeglin, W.E.; Morisseau, C.; Davis, R.W.; Sulikowski, G.A.; Hammock, B.D.; Brash, A.R. Catalytic activities of mammalian epoxide hydrolases with cis and trans fatty acid epoxides relevant to skin barrier function (2018), J. Lipid Res., 59, 684-695 .
[Meirer 2016] Meirer, K.; Glatzel, D.; Kretschmer, S.; Wittmann, S.K.; Hartmann, M.; Bloecher, R.; Angioni, C.; Geisslinger, G.; Steinhilber, D.; Hofmann, B.; Fuerst, R.; Proschak, E. Design, synthesis and cellular characterization of a dual inhibitor of 5-lipoxygenase and soluble epoxide hydrolase (2016), Molecules, 22, 45-54 .